# Glomerulonephritis, Membranoproliferative
Organism: Homo sapiens
Source: DisGeNet, disease

Members (5):
1. ALB, C1QA, CFH, PON1, TSLP